Pathway figure: Misregulated expression of members of the ubiquitin cascade contributes to the aberrant signaling of various pathways in cancer
Paper: The importance of regulatory ubiquitination in cancer and metastasis. L. H. Gallo, et al. Cell Cycle. 2017;16(7):634-648. PMC5397262, F2
Candidate Homo sapiens genes, from OCR of the figure and alias matching: TNF, USP15, USP4, TRADD, SMURF2, UBE2S, VHL, UBE2V1, SMAD7, PHF1, SHARPIN, RNF31, RBCK1, SMAD4, SMAD2, SMAD3, WWP1, UCHL1, STUB1

Caption: Misregulated expression of members of the ubiquitin cascade contributes to the aberrant signaling of various pathways in cancer. (LEFT) The UBE2N/UBE2V1 E2 ubiquitin conjugating enzyme complex catalyzes the Lys63-linked ubiquitination of NEMO that recruits the TAK1/TAB1/2 complex to activate the IKK complex, which is composed of IKKβ, IKKα and NEMO. IKKβ phosphorylates IκBα, which is Lys48-linked ubiquitinated and subsequently degraded by the 26S-proteasome. This event releases NFκB to translocate into the nucleus to mediate the transcription of a signature of genes involved in inflammatory response. STUB1 E3 ligase negatively regulates NFκB signaling by catalyzing the degradation-inducing Lys48-linked ubiquitination of p65 subunit of NFκB. (CENTER) In addition, cancer cells take advantage of overexpressed TRAF4 to modulate TGFβ signaling. TGFβ activation culminates in the nuclear translocation of SMAD2/3/4 complex to modulate gene transcription. SMAD7 is a negative regulator of TGFβ signaling by recruiting SMURF2 E3 ubiquitin ligase to ubiquitinate TβRI, leading to the proteasomal degradation of the receptor and mitigation of signaling TGFβ signaling is regulated by TRAF4 E3 ligase mediated Lys48-linked ubiquitination of SMURF2 E3 ligase. The latter E3 ligase catalyzes the degradation signal of TGFβ receptor I (TβRI), in which these events mitigate the activation of the signaling pathway. TRAF4, on the other hand, is conjugated to Lys63-linked ubiquitin polymers to activate TAK1/TAB1/2 complex that induces the signaling of p38 MAPK and NFκB. TRAF4 further interacts with deubiquitinating enzyme USP15 and USP4, which remove the degradation signal from TGFβ receptor I. These events contribute to the stabilization of TGFβ signaling. (RIGHT) Tumor adaptation to hypoxia is highly attributed to HIF signaling. Under normal oxygen level condition (normoxia), VHL E3 ligase binds to hydroxylated Proline residue in HIF catalyzed by PHD proteins. VHL then catalyzes the Lys48-linked ubiquitination of HIF, leading to proteasome degradation. UBE2S enzyme controls VHL protein stability. Under low oxygen conditions (hypoxia), inactivating of VHL (either by mutations or decreased expression) contributes to HIF isoform stabilization, which mediates the transcription of genes involved in tumor adaptation to hypoxia, including angiogenesis. These signaling events governed by members of the ubiquitin cascade all contribute to EMT, cellular proliferation, migration, invasion, chemotherapy resistance and metastasis.
